Enzyme class EC 5.1.2.-: Isomerases > Racemases and epimerases > Acting on hydroxy acids and derivatives

Members:

- EC 5.1.2.1: lactate racemase. (S)-lactate = (R)-lactate
- EC 5.1.2.2: mandelate racemase. (S)-mandelate = (R)-mandelate
- EC 5.1.2.3: 3-hydroxybutyryl-CoA epimerase. (3S)-3-hydroxybutanoyl-CoA = (3R)-3-hydroxybutanoyl-CoA
- EC 5.1.2.4: acetoin racemase. (S)-acetoin = (R)-acetoin
- EC 5.1.2.5: tartrate epimerase. (2R,3R)-tartrate = (2R,3S)-tartrate
- EC 5.1.2.6: isocitrate epimerase. D-threo-isocitrate = D-erythro-isocitrate
- EC 5.1.2.7: tagaturonate epimerase. keto-D-tagaturonate = keto-D-fructuronate
